EC 1.14.14.64: beta-amyrin 6beta-monooxygenase (BRENDA)
Reaction: beta-amyrin + [reduced NADPH-hemoprotein reductase] + O2 = daturadiol + [oxidized NADPH-hemoprotein reductase] + H2O
Class: Oxidoreductases > Acting on paired donors, with incorporation or reduction of molecular oxygen > With reduced flavin or flavoprotein as one donor, and incorporation of one atom of oxygen into the other donor
Synonyms: CYP716A43, CYP716E26, Solyc06g065430

Protein:
- CYP716E26 (A0A3Q7HS74); Solanum lycopersicum [Yasumoto 2017]

Substrates and products:
- enzyme shows C-6beta hydroxylation activity against beta-amyrin to produce daturadiol(olean-12-ene-3b,6b-diol); Solanum lycopersicum [Yasumoto 2017]
- beta-amyrin + [reduced NADPH-hemoprotein reductase] + O2 -> daturadiol + [oxidized NADPh-hemoprotein reductase] + H2O; Solanum lycopersicum [Yasumoto 2017]

Source tissue:
- root (specifically expressed in root); Solanum lycopersicum [Yasumoto 2017]

Names used:
- CYP716A43; Solanum lycopersicum [Yasumoto 2017]
- CYP716E26; Solanum lycopersicum [Yasumoto 2017]
- Solyc06g065430; Solanum lycopersicum [Yasumoto 2017]

References:
[Yasumoto 2017] Yasumoto, S.; Seki, H.; Shimizu, Y.; Fukushima, E.O.; Muranaka, T. Functional characterization of CYP716 family P450 enzymes in triterpenoid biosynthesis in tomato (2017), Front. Plant Sci., 8, 21 .